Tumor cells
Organism: Homo sapiens
Source: UniProt tissue, tissue

Members (8):
- BTC, DENND4A, LUZP6, MICB, NUDCD1, PLA2G3, PTCH1, STYK1